Curated chemical-gene interactions, Comparative Toxicogenomics Database
Organism: Homo sapiens

The compound results in increased expression of mRNA:
- AHR, ANXA1, AREG, ASNS, CBX4, CCN1, CCNG2, CDK7, CDKN1A, CEBPB, DAPK3, DDIT3, DDIT4, DUSP1, ERN1, EXT1, FOXO3, GADD45A, GADD45B, GADD45G, HBP1, HMOX1, KLF10, KLF11, KLF4, KLF5, MAFG, MXD1, MYC, NAMPT, NFKBIA, NUPR1, OSR2, PAWR, PHLDA1, PIM1, RRAGC, SERTAD1, SESN2, SIAH1, SQSTM1, STK17A, TGFB2, TIMP3, TNFAIP3, TNFRSF12A, TNFRSF21, TP53, TRIB1, TRIB3, TXNIP, TXNRD1, VEGFA, WEE1 (PMID 19936915)

The compound results in decreased expression of mRNA:
- API5, APPL2, ATR, BRCA1, CCND1, CCNE1, CCNE2, CCNF, CDC123, CDC16, CDC25A, CDC26, CDC7, CDK6, CHTF8, DIDO1, DLG1, DOCK1, DSCC1, E2F2, E2F8, HDAC1, HELLS, HSPA1A, KIF11, KITLG, MAEA, MAGEH1, MSH2, NAE1, NAIP, PARP1, PCNA, RAD50, RASA1, RBL1, RIPK1, SKP2, SPC25, TIPIN, UBE4B, UNC5C, UTP11, ZMYND11, ZNF443 (PMID 19936915)

The compound results in decreased expression of protein:
- CCND1, CDK2, CDK4, CDK6, E2F1, MDM2 (PMID 19936915)

The compound results in increased expression of protein modified form:
- CASP3, CASP8, CASP9, PARP1 (PMID 19936915)

The compound results in increased expression of protein:
- BAX, TP53 (PMID 19936915)

Compound: 7-(benzylamino)-1,3,4,8-tetrahydropyrrolo(4,3,2-de)quinolin-8(1H)-one (MeSH C553817)
